Pathway figure: Target Therapy for Hepatocellular Carcinoma: Beyond Receptor Tyrosine Kinase Inhibitors and Immune Checkpoint Inhibitors
Paper: Target Therapy for Hepatocellular Carcinoma: Beyond Receptor Tyrosine Kinase Inhibitors and Immune Checkpoint Inhibitors. Hyunjung Park, et al. Biology (Basel). 2022 Apr;11(4):585. PMC9027240, F3
Candidate Homo sapiens genes, from OCR of the figure and alias matching: CTNNB1, GSK3B, APC, LRP6, LRP5, LEP
Candidate Mus musculus genes, from OCR of the figure and alias matching: Ctnnb1, Gsk3b, Apc, Lrp6, Lrp5, Lep, Bc1

Caption: Schematic illustration of signal transduction by Wnt/ β-catenin signaling pathway. (A) In the absence of the ligand Wnt, β-catenin is degraded via the ubiquitin-mediated proteasome pathway. (B) In the presence of the ligand, β-catenin escapes from β-catenin destruction complex and translocates into the nucleus where it induces transcriptional activation of a plethora of target genes through the interaction with TCF/LEF.
